2-(4-morpholinyl)-8-phenyl-4H-1-benzopyran-4-one
Biomphalaria glabrata, Comparative Toxicogenomics Database, MeSH C085911

Interactions in context:
- 2-(4-morpholinyl)-8-phenyl-4H-1-benzopyran-4-one inhibits the reaction [Phenylephrine results in increased expression of HSP70 mRNA] (PMID 11682614)
